SMG6: pathway-derived functional interactions
Reactome functional interaction network. Organism: Homo sapiens.

- SMG6 is acted on by [activation, same complex, shared input] PPP2CA, PPP2R1A, PPP2R2A, UPF1.
- SMG6 is functionally linked, without direction, to [same complex, shared input] CASC3, DKC1, EIF4A3, EIF4G1, ETF1, FAU, GSPT1, GSPT2, HSP90AA1, MAGOH, MAGOHB, NCBP1, NCBP2, PABPC1, PTGES3, RBM8A, RNPS1, RPL10, RPL10A, RPL11, RPL12, RPL13, RPL13A, RPL14, RPL15, RPL17, RPL18, RPL18A, RPL19, RPL21, RPL22, RPL23, RPL23A, RPL24, RPL26, RPL27, RPL27A, RPL28, RPL29, RPL3, RPL30, RPL31, RPL32, RPL34, RPL35, RPL35A, RPL36, RPL36A, RPL37, RPL37A, RPL38, RPL39, RPL4, RPL41, RPL5, RPL6, RPL7, RPL7A, RPL8, RPL9, RPLP0, RPLP1, RPLP2, RPS10, RPS11, RPS12, RPS13, RPS14, RPS15, RPS15A, RPS16, RPS17, RPS18, RPS19, RPS2, RPS20, RPS21, RPS23, RPS24, RPS25, RPS26, RPS27, RPS27A, RPS28, RPS29, RPS3, RPS3A, RPS4X, RPS4Y1, RPS5, RPS6, RPS7, RPS8, RPS9, RPSA, SMG5, SMG7, TERT, UBA52, UPF2, UPF3A, UPF3B.
- SMG6 is functionally linked, without direction, to [shared input] DCP1A, PNRC2, SMG1, SMG8, SMG9.